One subsystem of iSF_1195, a genome-scale metabolic model of Shigella flexneri 2a str. 301: 4 reactions and 4 genes.

- 2 Glyoxylate + H+ -> 2-Hydroxy-3-oxopropanoate + CO2 in the cytosol. Glyoxalate carboligase (EC 4.1.1.47), encoded by gcl.
- Glyoxylate + H+ + NADH -> Glycolate + NAD+ in the cytosol. Glycolate dehydrogenase (NAD) (EC 1.1.1.79, 1.1.1.26, 1.1.1.29), encoded by yiaE or ghrA.
- Glyoxylate + H+ + NADPH -> Glycolate + NADP+ in the cytosol. Glycolate dehydrogenase (NADP) (EC 1.1.1.79), encoded by ghrA or yiaE.
- ATP + (R)-Glycerate -> 3-Phospho-D-glycerate + ADP + H+ in the cytosol. Glycerate kinase (EC 2.7.1.31), encoded by yhaD.

Subsystem: Glyoxylate Metabolism